GCV3_lipoic_acid_binding
Organism: Saccharomyces cerevisiae S288C
Type: Gene Ontology causal activity model

Activities:
1. lipoic acid binding, enabled by GCV3 [PMID 32974306]

Gene products: GCV3